Data on one enzyme class from the literature (BRENDA) (part 1 of 6)
Reaction: 2 ferrocytochrome c + H2O2 = 2 ferricytochrome c + 2 H2O

Reaction and mechanism:
- 2 ferrocytochrome c + H2O2 + 2 H+ = 2 ferricytochrome c + 2 H2O (kinetics); Paracoccus denitrificans [Gilmour 1994]
- 2 ferrocytochrome c + H2O2 + 2 H+ = 2 ferricytochrome c + 2 H2O (kinetics, energy, catalysis information); Saccharomyces cerevisiae [Erman 1998, Erman 2002]
- 2 ferrocytochrome c + H2O2 + 2 H+ = 2 ferricytochrome c + 2 H2O (only ferrocytochrome c bound at the Pelletier-Kraut site of enzyme is oxidized during turnover); Saccharomyces cerevisiae [Nakani 2006b]
- 2 ferrocytochrome c + H2O2 + 2 H+ = 2 ferricytochrome c + 2 H2O (pseudo-first-order kinetics); Pseudomonas stutzeri [Timoteo 2003]
- 2 ferrocytochrome c + H2O2 + 2 H+ = 2 ferricytochrome c + 2 H2O (reaction scheme); Pseudomonas aeruginosa [Ellfolk 1983]
- 2 ferrocytochrome c + H2O2 + 2 H+ = 2 ferricytochrome c + 2 H2O (the enzyme uses hydrogen peroxide as an electron acceptor to oxidize cytochrome c. The enzyme is not essential for both cell viability and respiration. Its biological function is to reduce H2O2 generated during aerobic respiratory process. The enzyme may also act as a peroxynitrite scavenger); Saccharomyces cerevisiae [Kwon 2003]
- 2 ferrocytochrome c + H2O2 + 2 H+ = 2 ferricytochrome c + 2 H2O (the intermediate Compound I forms once H2O2 is heterolytically cleaved, releasing a water molecule. The remaining O atom oxidizes the heme iron to Fe(IV) and an organic moiety to a cation radical. For most heme peroxidases, this moiety is the porphyrin ring. Upon two electron transfer events from two substrate molecules, the enzyme returns to the resting state with water occupying the active site); Leishmania major [Jasion 2012a]

Enzyme: EC 1.11.1.5: cytochrome-c peroxidase.
Class: Oxidoreductases > Acting on a peroxide as acceptor > Peroxidases
Synonyms: apocytochrome c peroxidase, BCcP, CCP, CCP1, CcpA, Cjj0382, CytC, cytochrome c iso-1, cytochrome c peroxidase, cytochrome c-551 peroxidase, cytochrome c-H2O oxidoreductase, cytochrome peroxidase, di-heme cytochrome c peroxidase, diheme cytochrome c peroxidase, diheme cytochrome c5 peroxidase CcpA, DocA, LmP, MacA, mesocytochrome c peroxidase azide, mesocytochrome c peroxidase cyanate, mesocytochrome c peroxidase cyanide, peroxidase, cytochrome c, Psa CcP
BRENDA pathways: non-pathway related
MetaCyc pathways: firefly bioluminescence
KEGG pathways: Glutathione metabolism
Protein:
- Pseudomonas stutzeri, Pseudomonas aeruginosa, Pseudomonas denitrificans (nom. rej.), Acidithiobacillus thiooxidans, Saccharomyces pastorianus, Saccharomyces cerevisiae, Methylococcus capsulatus, Fasciola hepatica, Rhodobacter capsulatus, Paracoccus denitrificans, Nitrosomonas europaea, Neisseria gonorrhoeae, Escherichia coli, Marinobacter nauticus, Pseudomonas stutzeri 9721, Rhodobacter capsulatus B10, Bos taurus, synthetic construct, Paracoccus pantotrophus, Paracoccus pantotrophus LMD 52.44, Campylobacter jejuni, Campylobacter jejuni 81-176, Paracoccidioides brasiliensis, Paracoccidioides brasiliensis Pb01 / ATCC MYA 826, Shewanella oneidensis, Leishmania major, Saccharomyces cerevisiae BY4741, Saccharomyces cerevisiae Red Star, Candida albicans, Zymomonas mobilis, Zymomonas mobilis ATCC 29191, Saccharomyces cerevisiae K7-4 [Villalain 1984, Ellfolk 1983, Foote 1983, Coulson 1979, Tano 1977, Yonetani 1966b, Soininen 1973, Azzi 1982, Edwards 1984, Finzel 1984, Zahn 1997, Campos 1999, Vitello 1993, Erman 1998, Erman 2002, De Smet 2001, Gilmour 1994, Arciero 1994, De Smet 2002, Bonifacio 2003, Echalier 2004, Turner 2003, Bonagura 2003, Kwon 2003, Bradley 2004]
- further papers [Tsaprailis 2003, Timoteo 2003, Guo 2004, Dias 2004, Goodhew 1990, Hu 1997, Shimizu 2001, Hu 1998, Samyn 1995, Ronnberg 1981, Fulop 1993, Fulop 1995, Nakani 2006a, Nakani 2006b, Osipov 2006, Vladimirov 2006a, Vladimirov 2006b, Seifert 2005, De Smet 2006, Dicarlo 2007, Echalier 2006, Lee 2007, Baron 2007, Pearl 2007, Pearl 2008]
- further papers [Pauleta 2008, Dabir 2007, Bingham-Ramos 2008, de Sousa 2007, Paes de Sousa 2008, Hsiao 2007, Partridge 2007, Dantas 2008, Schuetz 2011, Jasion 2012a, Volkov 2013, Bidwai 2013, Erman 2013, Martins 2013, DiCarlo 2011, Jasion 2012b, Chinchilla 2014, Miner 2014, Sterckx 2014, Frato 2016, Bidwai 2015, Field 2017, Shin 2017, Balodite 2014, Wolf 2018]
- further papers [Fujimaru 2021]
- aerobically grown; Saccharomyces cerevisiae, Saccharomyces pastorianus [Takio 1980a, Yonetani 1976, Yonetani 1966a, Yonetani 1965, Ellfork 1967, Yonetani 1967, Takio 1980b, Edward 1988]
- also Paracoccus pantotrophus; Paracoccus denitrificans [Pettigrew 2003]
- bakers´ yeast; Saccharomyces cerevisiae [Bidwai 2003]
- bakerยs yeast; Saccharomyces cerevisiae [Foshay 2009]
- gene SO2178; Shewanella oneidensis [Pulcu 2012]
- microaerophilically grown; Marinobacter nauticus, Marinobacter nauticus 617 [Alves 1999]
- recombinant enzyme; Saccharomyces cerevisiae [Bayraktar 2006, Bhaskar 2005]
- strain A.T.C.C. 19367, N.C.I.B. 8944, L.M.D. 52.44; Paracoccus denitrificans [Goodhew 1990, Gilmour 1993]
- white rot fungus; Phanerodontia chrysosporium [Pfister 2007]
- ccp (P55929); Nitrosomonas europaea [Elliott 2007]
- CCP1 (P00431); Saccharomyces cerevisiae, Saccharomyces cerevisiae ATCC 204508 [Musah 1997, Savenkova 2001, Satterlee 2003, Metcalfe 2008, Volkov 2009, Meharenna 2010, Page 2015, Schilder 2014, van Son 2020]
- CCP1 (P00431) (bakers yeast); Saccharomyces cerevisiae [Murphy 2008]
- CCP1 (P00431) (bakerยs yeast); Saccharomyces cerevisiae [Hays Putnam 2009, Pipirou 2009]
- CCP1 (Q6URB0); Cryptococcus neoformans, Cryptococcus neoformans H99 [Giles 2005]
- ccpA (P14532); Pseudomonas aeruginosa [Echalier 2008, Becker 2009]
- ccpA (Q749D0) (DSM 12127); Geobacter sulfurreducens [Hoffmann 2009]
- ccpA (Q8EF24); Shewanella oneidensis [Frato 2016]
- macA (Q74FY6) (gene macA, i.e. gsu0466); Geobacter sulfurreducens, Geobacter sulfurreducens DSM 12127 [Seidel 2012]
- MCA2590 (Q604F4) (enzyme expression is regulated by the availabilty of copper); Methylococcus capsulatus [Karlsen 2005]
- ZMO1136 (Q5NNF0) (gene ZmcytC); Zymomonas mobilis [Charoensuk 2011]

References:
[Villalain 1984] Villalain, J.; Moura, I.; Liu, M.C.; Payne, W.J.; LeGall, J.; Xavier, A.V.; Moura, J.J.G. NMR and electron-paramagnetic-resonance studies of a dihaem cytochrome from Pseudomonas stutzeri (ATCC 11607) (cytochrome c peroxidase) (1984), Eur. J. Biochem., 141, 305-312.
[Ellfolk 1983] Ellfolk, N.; Rönnberg, M.; Aasa, R.; Andreasson, L.E.; Vänngard, T. Properties and function of the two hemes in Pseudomonas cytochrome c peroxidase (1983), Biochim. Biophys. Acta, 743, 23-30.
[Foote 1983] Foote, N.; Thompson, A.C.; Barber, D.; Greenwood, C. Pseudomonas cytochrome C-551 peroxidase. A purification procedure and study of CO-binding kinetics (1983), Biochem. J., 209, 701-707.
[Takio 1980a] Takio, K.; Yonetani, T. Primary structure of yeast cytochrome c peroxidase. I. Chemical characterization of the polypeptide chain and of tryptic and chymotryptic peptides (1980), Arch. Biochem. Biophys., 203, 605-614.
[Coulson 1979] Coulson, A.F.W.; Oliver, R.I.C. Isolation and properties of cytochrome c peroxidase from Pseudomonas denitrificans (1979), Biochem. J., 181, 159-169.
[Tano 1977] Tano, T.; Sakai, K.; Sugio, T.; Imai, K. Purification and some properties of a ferrocytochrome c: hydrogen-peroxide oxidoreductase from Thiobacillus thiooxidans (1977), Agric. Biol. Chem., 41, 323-330.
[Yonetani 1976] Yonetani, T. Cytochrome C peroxidase (1976), The Enzymes, 3rd Ed. (Boyer, P. D. , ed. ), 13, 345-361.
[Yonetani 1966a] Yonetani, T.; Chance, B.; Kajiwara, S. Crystalline cytochrome c peroxidase and complex ES (1966), J. Biol. Chem., 241, 2981-2982.
[Yonetani 1965] Yonetani, T.; Ray, G.S. Studies on cytochrome c peroxidase. I. Purification and some properties (1965), J. Biol. Chem., 240, 4503-4508.
[Yonetani 1966b] Yonetani, T.; Ohnishi, T. Cytochrome c peroxidase, a mitochondrial enzyme of yeast (1966), J. Biol. Chem., 241, 2983-2984.
[Ellfork 1967] Ellfork, N. Cytochrome c peroxidase. 2. The size and shape of cytochrome c peroxidase of bakers yeast (1967), Acta Chem. Scand., 21, 1921-1924.
[Yonetani 1967] Yonetani, T. Studies on cytochrome c peroxidase. X. Crystalline apo-and reconstituted holoenzymes (1967), J. Biol. Chem., 242, 5008-5013.
[Soininen 1973] Soininen, R.; Ellfolk, N. Pseudomonas cytochrome c peroxidase. 8. The amino acid composition of the enzyme (1973), Acta Chem. Scand., 27, 2193-2198.
[Takio 1980b] Takio, K.; Titani, K.; Ericsson, L.H.; Yonetani, T. Primary structure of yeast cytochrome c peroxidase. II. The complete amino acid sequence (1980), Arch. Biochem. Biophys., 203, 615-629.
[Azzi 1982] Azzi, A.; Bill, K.; Broger, C. Affinity chromatography purification of cytochrome c binding enzymes (1982), Proc. Natl. Acad. Sci. USA, 79, 2447-2450.
[Edward 1988] Edward, S.L.; Kraut, J.; Poulos, T.L. Crystal structure of nitric oxide inhibited cytochrome c peroxidase (1988), Biochemistry, 27, 8074-8081.
[Edwards 1984] Edwards, S.L.; Poulos, T.L.; Kraut, J. The crystal structure of fluoride-inhibited cytochrome c peroxidase (1984), J. Biol. Chem., 259, 12984-12988.
[Finzel 1984] Finzel, B.C.; Poulos, T.L.; Kraut, J. Crystal structure of yeast cytochrome c peroxidase refined at 1.7-A resolution (1984), J. Biol. Chem., 259, 13027-13036.
[Zahn 1997] Zahn, J.A.; Arciero, D.M.; Hooper, A.B.; Coats, J.R.; Dispirito, A.A. Cytochrome c peroxidase from Methylococcus capsulatus Bath (1997), Arch. Microbiol., 168, 362-372.
[Campos 1999] Campos, E.G.; Hermes-Lima, M.; Smith, J.M.; Prichard, R.K. Characterisation of Fasciola hepatica cytochrome c peroxidase as an enzyme with potential antioxidant activity in vitro (1999), Int. J. Parasitol., 29, 655-662.
[Musah 1997] Musah, R.A.; Goodin, D.B. Introduction of novel substrate oxidation into cytochrome c peroxidase by cavity complementation: Oxidation of 2-aminothiazole and covalent modification of the enzyme (1997), Biochemistry, 36, 11665-11674.
[Vitello 1993] Vitello, L.B.; Erman, J.E.; Miller, M.A.; Wang, J.; Kraut, J. Effect of arginine-48 replacement on the reaction between cytochrome c peroxidase and hydrogen peroxide (1993), Biochemistry, 32, 9807-9818.
[Erman 1998] Erman, J.E.; Vitello, L.B. Cytochrome c peroxidase: a model heme protein (1998), J. Biochem. Mol. Biol., 31, 307-327.
[Erman 2002] Erman, J.E.; Vitello, L.B. Yeast cytochrome c peroxidase: mechanistic studies via protein engineering (2002), Biochim. Biophys. Acta, 1597, 193-220.
[Alves 1999] Alves, T.; Besson, S.; Duarte, L.C.; Pettigrew, G.W.; Girio, F.M.F.; Devreese, B.; Vandenberghe, I.; Van Beeumen, J.; Fauque, G.; Moura, I. A cytochrome c peroxidase from Pseudomonas nautica 617 active at high ionic strength: expression, purification and characterization (1999), Biochim. Biophys. Acta, 1434, 248-259.
[De Smet 2001] De Smet, L.; Pettigrew, G.W.; Van Beeumen, J.J. Cloning, overproduction and characterization of cytochrome c peroxidase from the purple phototrophic bacterium Rhodobacter capsulatus (2001), Eur. J. Biochem., 268, 6559-6568.
[Gilmour 1994] Gilmour, R.; Goodhew, C.F.; Pettigrew, G.W.; Prazeres, S.; Moura, J.J.G.; Moura, I. The kinetics of the oxidation of cytochrome c by Paracoccus cytochrome c peroxidase (1994), Biochem. J., 300, 907-914.
[Arciero 1994] Arciero, D.M.; Hooper, A.B. A di-heme cytochrome c peroxidase from Nitrosomonas europaea catalytically active in both the oxidized and half-reduced states (1994), J. Biol. Chem., 269, 11878-11886.
[Savenkova 2001] Savenkova, M.I.; Satterlee, J.D.; Erman, J.E.; Siems, W.F.; Helms, G.L. Expression, purification, characterization, and NMR studies of highly deuterated recombinant cytochrome c peroxidase (2001), Biochemistry, 40, 12123-12131.
[De Smet 2002] De Smet, L.; Leys, D.; Van Beeumen, J.J. Crystallization and preliminary X-ray diffraction analysis of cytochrome c peroxidase from the purple phototrophic bacterium Rhodobacter capsulatus (2002), Acta Crystallogr. Sect. D, 58, 522-523.
[Bonifacio 2003] Bonifacio, C.; Cunha, C.A.; Muller, A.; Timoteo, C.G.; Dias, J.M.; Moura, I.; Romao, M.J. Crystallization and preliminary X-ray diffraction analysis of the di-haem cytochrome c peroxidase from Pseudomonas stutzeri (2003), Acta Crystallogr. Sect. D, 59, 345-347.
[Echalier 2004] Echalier, A.; Goodhew, C.F.; Pettigrew, G.W.; Fulop, V. Crystallization and preliminary X-ray diffraction analysis of a dihaem cytochrome c peroxidase from Paracoccus denitrificans (2004), Acta Crystallogr. Sect. D, 60, 331-333.
[Turner 2003] Turner, S.; Reid, E.; Smith, H.; Cole, J. A novel cytochrome c peroxidase from Neisseria gonorrhoeae: a lipoprotein from a Gram-negative bacterium (2003), Biochem. J., 373, 865-873.
[Bidwai 2003] Bidwai, A.; Witt, M.; Foshay, M.; Vitello, L.B.; Satterlee, J.D.; Erman, J.E. Cyanide binding to cytochrome c peroxidase (H52L) (2003), Biochemistry, 42, 10764-10771.
[Satterlee 2003] Satterlee, J.D.; Savenkova, M.I.; Foshay, M.; Erman, J.E. Temperature, pH, and solvent isotope dependent properties of the active sites of resting-state and cyanide-ligated recombinant cytochrome c peroxidase (H52L) revealed by proton hyperfine resonance spectra (2003), Biochemistry, 42, 10772-10782.
[Pettigrew 2003] Pettigrew, G.W.; Goodhew, C.F.; Cooper, A.; Nutley, M.; Jumel, K.; Harding, S.E. The electron transfer complexes of cytochrome c peroxidase from Paracoccus denitrificans (2003), Biochemistry, 42, 2046-2055.
[Bonagura 2003] Bonagura, C.A.; Bhaskar, B.; Shimizu, H.; Li, H.; Sundaramoorthy, M.; McRee, D.E.; Goodin, D.B.; Poulos, T.L. High-resolution crystal structures and spectroscopy of native and compound I cytochrome c peroxidase (2003), Biochemistry, 42, 5600-5608.
[Kwon 2003] Kwon, M.; Chong, S.; Han, S.; Kim, K. Oxidative stresses elevate the expression of cytochrome c peroxidase in Saccharomyces cerevisiae (2003), Biochim. Biophys. Acta, 1623, 1-5.
[Giles 2005] Giles, S.S.; Perfect, J.R.; Cox, G.M. Cytochrome c peroxidase contributes to the antioxidant defense of Cryptococcus neoformans (2005), Fungal Genet. Biol., 42, 20-29.
[Bradley 2004] Bradley, A.L.; Chobot, S.E.; Arciero, D.M.; Hooper, A.B.; Elliott, S.J. A distinctive electrocatalytic response from the cytochrome c peroxidase of nitrosomonas europaea (2004), J. Biol. Chem., 279, 13297-13300.
[Tsaprailis 2003] Tsaprailis, G.; English, A.M. Different pathways of radical translocation in yeast cytochrome c peroxidase and its W191F mutant on reaction with H(2)O(2) suggest an antioxidant role (2003), J. Biol. Inorg. Chem., 8, 248-255.
[Timoteo 2003] Timoteo, C.G.; Tavares, P.; Goodhew, C.F.; Duarte, L.C.; Jumel, K.; Girio, F.M.; Harding, S.; Pettigrew, G.W.; Moura, I. Ca2+ and the bacterial peroxidases: the cytochrome c peroxidase from Pseudomonas stutzeri (2003), J. Biol. Inorg. Chem., 8, 29-37.
[Guo 2004] Guo, M.; Bhaskar, B.; Li, H.; Barrows, T.P.; Poulos, T.L. Crystal structure and characterization of a cytochrome c peroxidase-cytochrome c site-specific cross-link (2004), Proc. Natl. Acad. Sci. USA, 101, 5940-5945.
[Dias 2004] Dias, J.M.; Alves, T.; Bonifacio, C.; Pereira, A.S.; Trincao, J.; Bourgeois, D.; Moura, I.; Romao, M.J. Structural basis for the mechanism of Ca(2+) activation of the di-heme cytochrome c peroxidase from Pseudomonas nautica 617 (2004), Structure, 12, 961-973.
[Goodhew 1990] Goodhew, C.F.; Wilson, I.B.; Hunter, D.J.; Pettigrew, G.W. The cellular location and specificity of bacterial cytochrome c peroxidases (1990), Biochem. J., 271, 707-712.
[Gilmour 1993] Gilmour, R.; Goodhew, C.F.; Pettigrew, G.W.; Prazeres, S.; Moura, I.; Moura, J.J. Spectroscopic characterization of cytochrome c peroxidase from Paracoccus denitrificans (1993), Biochem. J., 294, 745-752.
[Hu 1997] Hu, W.; Van Driessche, G.; Devreese, B.; Goodhew, C.F.; McGinnity, D.F.; Saunders, N.; Fulop, V.; Pettigrew, G.W.; Van Beeumen, J.J. Structural characterization of Paracoccus denitrificans cytochrome c peroxidase and assignment of the low and high potential heme sites (1997), Biochemistry, 36, 7958-7966.
[Shimizu 2001] Shimizu, H.; Schuller, D.J.; Lanzilotta, W.N.; Sundaramoorthy, M.; Arciero, D.M.; Hooper, A.B.; Poulos, T.L. Crystal structure of Nitrosomonas europaea cytochrome c peroxidase and the structural basis for ligand switching in bacterial di-heme peroxidases (2001), Biochemistry, 40, 13483-13490.
[Hu 1998] Hu, W.; De Smet, L.; Van Driessche, G.; Bartsch, R.G.; Meyer, T.E.; Cusanovich, M.A.; Van Beeumen, J. Characterization of cytochrome c-556 from the purple phototrophic bacterium Rhodobacter capsulatus as a cytochrome-c peroxidase (1998), Eur. J. Biochem., 258, 29-36.
[Samyn 1995] Samyn, B.; Van Craenenbroeck, K.; De Smet, L.; Vandenberghe, I.; Pettigrew, G.; Van Beeumen, J. A reinvestigation of the covalent structure of Pseudomonas aeruginosa cytochrome c peroxidase (1995), FEBS Lett., 377, 145-149.
[Ronnberg 1981] Ronnberg, M.; Araiso, T.; Ellfolk, N.; Dunford, H.B. The reaction between reduced azurin and oxidized cytochrome c peroxidase from Pseudomonas aeruginosa (1981), J. Biol. Chem., 256, 2471-2474.
[Fulop 1993] Fulop, V.; Little, R. Crystallization and preliminary X-ray analysis of the di-haem cytochrome c peroxidase from Pseudomonas aeruginosa (1993), J. Mol. Biol., 232, 1208 - 1210.
[Fulop 1995] Fulop, V.; Ridout, C.J.; Greenwood, C.; Hajdu, J. Crystal structure of the di-haem cytochrome c peroxidase from Pseudomonas aeruginosa (1995), Structure, 3, 1225-1233.
[Nakani 2006a] Nakani, S.; Vitello, L.B.; Erman, J.E. Characterization of four covalently-linked yeast cytochrome c/cytochrome c peroxidase complexes: Evidence for electrostatic interaction between bound cytochrome c molecules (2006), Biochemistry, 45, 14371-14378.
[Nakani 2006b] Nakani, S.; Viriyakul, T.; Mitchell, R.; Vitello, L.B.; Erman, J.E. Characterization of a covalently linked yeast cytochrome c-cytochrome c peroxidase complex: evidence for a single, catalytically active cytochrome c binding site on cytochrome c peroxidase (2006), Biochemistry, 45, 9887-9893.
[Osipov 2006] Osipov, A.N.; Stepanov, G.O.; Vladimirov, Y.A.; Kozlov, A.V.; Kagan, V.E. Regulation of cytochrome C peroxidase activity by nitric oxide and laser irradiation (2006), Biochemistry (Moscow), 71, 1128-1132.
[Vladimirov 2006a] Vladimirov, Y.A.; Proskurnina, E.V.; Izmailov, D.Y.; Novikov, A.A.; Brusnichkin, A.V.; Osipov, A.N.; Kagan, V.E. Mechanism of activation of cytochrome C peroxidase activity by cardiolipin (2006), Biochemistry (Moscow), 71, 989-997.
[Vladimirov 2006b] Vladimirov, Y.A.; Proskurnina, E.V.; Izmailov, D.Y.; Novikov, A.A.; Brusnichkin, A.V.; Osipov, A.N.; Kagan, V.E. Cardiolipin activates cytochrome c peroxidase activity since it facilitates H2O2 access to heme (2006), Biochemistry (Moscow), 71, 998-1005.
[Bayraktar 2006] Bayraktar, H.; Ghosh, P.S.; Rotello, V.M.; Knapp, M.J. Disruption of protein-protein interactions using nanoparticles: inhibition of cytochrome c peroxidase (2006), Chem. Commun. (Camb. ), 2006, 1390-1392.
[Karlsen 2005] Karlsen, O.A.; Kindingstad, L.; Angelskar, S.M.; Bruseth, L.J.; Straume, D.; Puntervoll, P.; Fjellbirkeland, A.; Lillehaug, J.R.; Jensen, H.B. Identification of a copper-repressible C-type heme protein of Methylococcus capsulatus (Bath). A member of a novel group of the bacterial di-heme cytochrome c peroxidase family of proteins (2005), FEBS J., 272, 6324-6335.
[Seifert 2005] Seifert, J.L.; Pfister, T.D.; Nocek, J.M.; Lu, Y.; Hoffman, B.M. Hopping in the electron-transfer photocycle of the 1:1 complex of Zn-cytochrome c peroxidase with cytochrome c (2005), J. Am. Chem. Soc., 127, 5750-5751.
[De Smet 2006] De Smet, L.; Savvides, S.N.; Van Horen, E.; Pettigrew, G.; Van Beeumen, J.J. Structural and mutagenesis studies on the cytochrome c peroxidase from Rhodobacter capsulatus provide new insights into structure-function relationships of bacterial di-heme peroxidases (2006), J. Biol. Chem., 281, 4371-4379.
[Bhaskar 2005] Bhaskar, B.; Poulos, T.L. The 1.13-A structure of iron-free cytochrome c peroxidase (2005), J. Biol. Inorg. Chem., 10, 425-430.
[Pfister 2007] Pfister, T.D.; Mirarefi, A.Y.; Gengenbach, A.J.; Zhao, X.; Danstrom, C.; Conatser, N.; Gao, Y.G.; Robinson, H.; Zukoski, C.F.; Wang, A.H.; Lu, Y. Kinetic and crystallographic studies of a redesigned manganese-binding site in cytochrome c peroxidase (2007), J. Biol. Inorg. Chem., 12, 126-137.
[Elliott 2007] Elliott, S.J.; Bradley, A.L.; Arciero, D.M.; Hooper, A.B. Protonation and inhibition of Nitrosomonas europaea cytochrome c peroxidase observed with protein film voltammetry (2007), J. Inorg. Biochem., 101, 173-179.
[Dicarlo 2007] Dicarlo, C.M.; Vitello, L.B.; Erman, J.E. Effect of active site and surface mutations on the reduction potential of yeast cytochrome c peroxidase and spectroscopic properties of the oxidized and reduced enzyme (2007), J. Inorg. Biochem., 101, 603-613.
[Echalier 2006] Echalier, A.; Goodhew, C.F.; Pettigrew, G.W.; Fueloep, V. Activation and catalysis of the di-heme cytochrome c peroxidase from Paracoccus pantotrophus (2006), Structure, 14, 107-117.
[Lee 2007] Lee, Y.; Boycheva, S.; Brittain, T.; Boyd, P.D. Intramolecular electron transfer in the dihaem cytochrome c peroxidase of Pseudomonas aeruginosa (2007), Chembiochem, 8, 1440-1446.
[Baron 2007] Baron, R.; McCammon, J.A. Dynamics, hydration, and motional averaging of a loop-gated artificial protein cavity: the W191G mutant of cytochrome c peroxidase in water as revealed by molecular dynamics simulations (2007), Biochemistry, 46, 10629-10642.
[Pearl 2007] Pearl, N.M.; Jacobson, T.; Arisa, M.; Vitello, L.B.; Erman, J.E. Effect of single-site charge-reversal mutations on the catalytic properties of yeast cytochrome c peroxidase: mutations near the high-affinity cytochrome c binding site (2007), Biochemistry, 46, 8263-8272.
[Echalier 2008] Echalier, A.; Brittain, T.; Wright, J.; Boycheva, S.; Mortuza, G.B.; Fueloep, V.; Watmough, N.J. Redox-linked structural changes associated with the formation of a catalytically competent form of the diheme cytochrome c peroxidase from Pseudomonas aeruginosa (2008), Biochemistry, 47, 1947-1956.
[Pearl 2008] Pearl, N.M.; Jacobson, T.; Meyen, C.; Clementz, A.G.; Ok, E.Y.; Choi, E.; Wilson, K.; Vitello, L.B.; Erman, J.E. Effect of single-site charge-reversal mutations on the catalytic properties of yeast cytochrome c peroxidase: evidence for a single, catalytically active, cytochrome c binding domain (2008), Biochemistry, 47, 2766-2775.
[Pauleta 2008] Pauleta, S.R.; Lu, Y.; Goodhew, C.F.; Moura, I.; Pettigrew, G.W.; Shelnutt, J.A. Calcium-dependent heme structure in the reduced forms of the bacterial cytochrome c peroxidase from Paracoccus pantotrophus (2008), Biochemistry, 47, 5841-5850.
[Dabir 2007] Dabir, D.V.; Leverich, E.P.; Kim, S.K.; Tsai, F.D.; Hirasawa, M.; Knaff, D.B.; Koehler, C.M. A role for cytochrome c and cytochrome c peroxidase in electron shuttling from Erv1 (2007), EMBO J., 26, 4801-4811.
[Bingham-Ramos 2008] Bingham-Ramos, L.K.; Hendrixson, D.R. Characterization of two putative cytochrome c peroxidases of Campylobacter jejuni involved in promoting commensal colonization of poultry (2008), Infect. Immun., 76, 1105-1114.
[Metcalfe 2008] Metcalfe, C.; Macdonald, I.K.; Murphy, E.J.; Brown, K.A.; Raven, E.L.; Moody, P.C. The tuberculosis prodrug isoniazid bound to activating peroxidases (2008), J. Biol. Chem., 283, 6193-6200.
[de Sousa 2007] de Sousa, P.M.; Pauleta, S.R.; Goncalves, M.L.; Pettigrew, G.W.; Moura, I.; Dos Santos, M.M.; Moura, J.J. Mediated catalysis of Paracoccus pantotrophus cytochrome c peroxidase by P. pantotrophus pseudoazurin: kinetics of intermolecular electron transfer (2007), J. Biol. Inorg. Chem., 12, 691-698.
[Paes de Sousa 2008] Paes de Sousa, P.M.; Pauleta, S.R.; Rodrigues, D.; Simoes Goncalves, M.L.; Pettigrew, G.W.; Moura, I.; Moura, J.J.; Correia Dos Santos, M.M. Benefits of membrane electrodes in the electrochemistry of metalloproteins: mediated catalysis of Paracoccus pantotrophus cytochrome c peroxidase by horse cytochrome c: a case study (2008), J. Biol. Inorg. Chem., 13, 779-787.
[Hsiao 2007] Hsiao, H.C.; Boycheva, S.; Watmough, N.J.; Brittain, T. Activation of the cytochrome c peroxidase of Pseudomonas aeruginosa. The role of a heme-linked protein loop: a mutagenesis study (2007), J. Inorg. Biochem., 101, 1133-1139.
[Partridge 2007] Partridge, J.D.; Poole, R.K.; Green, J. The Escherichia coli yhjA gene, encoding a predicted cytochrome c peroxidase, is regulated by FNR and OxyR (2007), Microbiology, 153, 1499-1507.
[Dantas 2008] Dantas, A.S.; Andrade, R.V.; de Carvalho, M.J.; Felipe, M.S.; Campos, E.G. Oxidative stress response in Paracoccidioides brasiliensis: assessing catalase and cytochrome c peroxidase (2008), Mycol. Res., 112, 747-756.
[Murphy 2008] Murphy, E.J.; Metcalfe, C.L.; Basran, J.; Moody, P.C.; Raven, E.L. Engineering the substrate specificity and reactivity of a heme protein: creation of an ascorbate binding site in cytochrome c peroxidase (2008), Biochemistry, 47, 13933-13941.
[Hays Putnam 2009] Hays Putnam, A.M.; Lee, Y.T.; Goodin, D.B. Replacement of an electron transfer pathway in cytochrome c peroxidase with a surrogate peptide (2009), Biochemistry, 48, 1-3.
[Pipirou 2009] Pipirou, Z.; Guallar, V.; Basran, J.; Metcalfe, C.L.; Murphy, E.J.; Bottrill, A.R.; Mistry, S.C.; Raven, E.L. Peroxide-dependent formation of a covalent link between Trp51 and the heme in cytochrome c peroxidase (2009), Biochemistry, 48, 3593-3599.
[Foshay 2009] Foshay, M.C.; Vitello, L.B.; Erman, J.E. Relocation of the distal histidine in cytochrome c peroxidase: properties of CcP(W51H), CcP(W51H/H52W), and CcP(W51H/H52L) (2009), Biochemistry, 48, 5417-5425.
[Becker 2009] Becker, C.F.; Watmough, N.J.; Elliott, S.J. Electrochemical evidence for multiple peroxidatic heme states of the diheme cytochrome c peroxidase of Pseudomonas aeruginosa (2009), Biochemistry, 48, 87-95.
[Volkov 2009] Volkov, A.N.; Bashir, Q.; Worrall, J.A.; Ubbink, M. Binding hot spot in the weak protein complex of physiological redox partners yeast cytochrome C and cytochrome C peroxidase (2009), J. Mol. Biol., 385, 1003-1013.
[Hoffmann 2009] Hoffmann, M.; Seidel, J.; Einsle, O. CcpA from Geobacter sulfurreducens is a basic di-heme cytochrome c peroxidase (2009), J. Mol. Biol., 393, 951-965.
[Meharenna 2010] Meharenna, Y.T.; Doukov, T.; Li, H.; Soltis, S.M.; Poulos, T.L. Crystallographic and single-crystal spectral analysis of the peroxidase ferryl intermediate (2010), Biochemistry, 49, 2984-2986.
[Schuetz 2011] Schuetz, B.; Seidel, J.; Sturm, G.; Einsle, O.; Gescher, J. Investigation of the electron transport chain to and the catalytic activity of the diheme cytochrome c peroxidase CcpA of Shewanella oneidensis (2011), Appl. Environ. Microbiol., 77, 6172-6180.
[Jasion 2012a] Jasion, V.S.; Poulos, T.L. Leishmania major peroxidase is a cytochrome c peroxidase (2012), Biochemistry, 51, 2453-2460.
[Seidel 2012] Seidel, J.; Hoffmann, M.; Ellis, K.E.; Seidel, A.; Spatzal, T.; Gerhardt, S.; Elliott, S.J.; Einsle, O. MacA is a second cytochrome c peroxidase of Geobacter sulfurreducens (2012), Biochemistry, 51, 2747-2756.
[Pulcu 2012] Pulcu, G.S.; Frato, K.E.; Gupta, R.; Hsu, H.R.; Levine, G.A.; Hendrich, M.P.; Elliott, S.J. The diheme cytochrome c peroxidase from Shewanella oneidensis requires reductive activation (2012), Biochemistry, 51, 974-985.
[Volkov 2013] Volkov, A.N.; Wohlkonig, A.; Soror, S.H.; van Nuland, N.A. Expression, purification, characterization, and solution nuclear magnetic resonance study of highly deuterated yeast cytochrome C peroxidase with enhanced solubility (2013), Biochemistry, 52, 2165-2175.
[Bidwai 2013] Bidwai, A.K.; Meyen, C.; Kilheeney, H.; Wroblewski, D.; Vitello, L.B.; Erman, J.E. Apolar distal pocket mutants of yeast cytochrome c peroxidase: hydrogen peroxide reactivity and cyanide binding of the TriAla, TriVal, and TriLeu variants (2013), Biochim. Biophys. Acta, 1834, 137-148.
[Erman 2013] Erman, J.E.; Kilheeney, H.; Bidwai, A.K.; Ayala, C.E.; Vitello, L.B. Peroxygenase activity of cytochrome c peroxidase and three apolar distal heme pocket mutants: hydroxylation of 1-methoxynaphthalene (2013), BMC Biochem., 14, 19.
[Martins 2013] Martins, D.; Kathiresan, M.; English, A.M. Cytochrome c peroxidase is a mitochondrial heme-based H2O2 sensor that modulates antioxidant defense (2013), Free Radic. Biol. Med., 65C, 541-551.
[DiCarlo 2011] DiCarlo, C.M.; Vitello, L.B.; Erman, J.E. Reduction potential of yeast cytochrome c peroxidase and three distal histidine mutants: dependence on pH (2011), J. Inorg. Biochem., 105, 532-537.
[Charoensuk 2011] Charoensuk, K.; Irie, A.; Lertwattanasakul, N.; Sootsuwan, K.; Thanonkeo, P.; Yamada, M. Physiological importance of cytochrome c peroxidase in ethanologenic thermotolerant Zymomonas mobilis (2011), J. Mol. Microbiol. Biotechnol., 20, 70-82.
[Jasion 2012b] Jasion, V.S.; Doukov, T.; Pineda, S.H.; Li, H.; Poulos, T.L. Crystal structure of the Leishmania major peroxidase-cytochrome c complex (2012), Proc. Natl. Acad. Sci. USA, 109, 18390-18394.
[Chinchilla 2014] Chinchilla, D.; Kilheeney, H.; Vitello, L.; Erman, J. Kinetic and equilibrium studies of acrylonitrile binding to cytochrome c peroxidase and oxidation of acrylonitrile by cytochrome c peroxidase compound I (2014), Biochem. Biophys. Res. Commun., 443, 200-204 .
[Miner 2014] Miner, K.D.; Pfister, T.D.; Hosseinzadeh, P.; Karaduman, N.; Donald, L.J.; Loewen, P.C.; Lu, Y.; Ivancich, A. Identifying the elusive sites of tyrosyl radicals in cytochrome c peroxidase implications for oxidation of substrates bound at a site remote from the heme (2014), Biochemistry, 53, 3781-3789 .
[Sterckx 2014] Sterckx, Y.G.; Volkov, A.N. Cofactor-dependent structural and binding properties of yeast cytochrome C peroxidase (2014), Biochemistry, 53, 4526-4536 .
[Page 2015] Page, T.R.; Hoffman, B.M. Control of cyclic photoinitiated electron transfer between cytochrome c peroxidase (W191F) and cytochrome c by formation of dynamic binary and ternary complexes (2015), Biochemistry, 54, 1188-1197 .
[Frato 2016] Frato, K.E.; Walsh, K.A.; Elliott, S.J. Functionally distinct bacterial cytochrome c peroxidases proceed through a common (electro)catalytic intermediate (2016), Biochemistry, 55, 125-132 .
[Bidwai 2015] Bidwai, A.; Ayala, C.; Vitello, L.B.; Erman, J.E. Apolar distal pocket mutants of yeast cytochrome c peroxidase Binding of imidazole, 1-methylimidazole and 4-nitroimidazole to the triAla, triVal, and triLeu variants (2015), Biochim. Biophys. Acta, 1854, 919-929 .
[Field 2017] Field, M.J.; Bains, R.K.; Warren, J.J. Using an artificial tryptophan "wire" in cytochrome c peroxidase for oxidation of organic substrates (2017), Dalton Trans., 46, 11078-11083 .
[Schilder 2014] Schilder, J.; Loehr, F.; Schwalbe, H.; Ubbink, M. The cytochrome c peroxidase and cytochrome c encounter complex the other side of the story (2014), FEBS Lett., 588, 1873-1878 .
[Shin 2017] Shin, Y.; Lee, S.; Ku, M.; Kwak, M.K.; Kang, S.O. Cytochrome c peroxidase regulates intracellular reactive oxygen species and methylglyoxal via enzyme activities of erythroascorbate peroxidase and glutathione-related enzymes in Candida albicans (2017), Int. J. Biochem. Cell Biol., 92, 183-201 .
[Balodite 2014] Balodite, E.; Strazdina, I.; Galinina, N.; McLean, S.; Rutkis, R.; Poole, R.; Kalnenieks, U. Structure of the Zymomonas mobilis respiratory chain Oxygen affinity of electron transport and the role of cytochrome c peroxidase (2014), Microbiology, 160, 2045-2052 .
[Wolf 2018] Wolf, M.W.; Rizzolo, K.; Elliott, S.J.; Lehnert, N. Resonance Raman, electron paramagnetic resonance, and magnetic circular dichroism spectroscopic investigation of diheme cytochrome c peroxidases from Nitrosomonas europaea and Shewanella oneidensis (2018), Biochemistry, 57, 6416-6433 .
[van Son 2020] van Son, M.; Schilder, J.T.; Di Savino, A.; Blok, A.; Ubbink, M.; Huber, M. The transient complex of cytochrome c and cytochrome c peroxidase insights into the encounter complex from multifrequency EPR and NMR spectroscopy (2020), Chemphyschem, 21, 1060-1069 .
[Fujimaru 2021] Fujimaru, Y.; Kusaba, Y.; Zhang, N.; Dai, H.; Yamamoto, Y.; Takasaki, M.; Kakeshita, T.; Kitagaki, H. Extra copy of the mitochondrial cytochrome-c peroxidase gene confers a pyruvate-underproducing characteristic of sake yeast through respiratory metabolism (2021), J. Biosci. Bioeng., 131, 640-646 .